cacnb2a (ZFIN:ZDB-GENE-080808-7)
Organism: Danio rerio
Type: Gene Ontology causal activity model

Annotated activities:
- cacnb2a acts causally upstream of or within embryonic heart tube morphogenesis [PMID 22274990]
- cacnb2a acts causally upstream of or within retina development in camera-type eye [PMID 30924555]
- cacnb2a acts causally upstream of or within glial cell development [PMID 30924555]